Colforsin
Drosophila melanogaster, Comparative Toxicogenomics Database, MeSH D005576

Interactions in context:
- NSYB protein results in increased susceptibility to Colforsin (PMID 10087058)

Effects on cell and tissue processes:
- [Colforsin co-treated with 1-Methyl-3-isobutylxanthine] results in decreased response to paraquat, in Nervous System (PMID 25158689)
